Protein: MSH5 (mutS homolog 5)
Species: Homo sapiens
Database: PhosphoSitePlus regulatory sites
Protein type: Cell cycle regulation; DNA repair, damage; DNA replication
UniProt: O43196

Modified sites with a known effect (1):
- Y742 phosphorylation: GNDLVFFyQVCEGVA | domain MutS_V | function: molecular association, regulation | process: DNA repair, induced | other binding: DNA (induced) | PMID 24023853
